Curated chemical-gene interactions, Comparative Toxicogenomics Database
Organism: Gallus gallus

Effects on cell and tissue processes:
- the compound results in decreased cell population proliferation, in Embryo, Nonmammalian, Retina, Cells, Cultured (PMID 30838518)
- 3-(5-(2,3-dichlorophenyl)-1H-tetrazol-1-yl)methylpyridine inhibits the reaction [[the compound affects the susceptibility to Adenosine Triphosphate] which affects cellular calcium ion homeostasis], in Embryo, Nonmammalian, Retina, Cells, Cultured (PMID 30838518)
- [the compound affects the susceptibility to Adenosine Triphosphate] which affects cellular calcium ion homeostasis, in Embryo, Nonmammalian, Retina, Cells, Cultured (PMID 30838518)
- the compound inhibits the reaction [gamma-Aminobutyric Acid affects cellular calcium ion homeostasis], in Embryo, Nonmammalian, Retina, Cells, Cultured (PMID 30838518)
- the compound inhibits the reaction [Glutamic Acid affects cellular calcium ion homeostasis], in Embryo, Nonmammalian, Retina, Cells, Cultured (PMID 30838518)
- the compound inhibits the reaction [Potassium Chloride affects cellular calcium ion homeostasis], in Embryo, Nonmammalian, Retina, Cells, Cultured (PMID 30838518)
- 3-(5-(2,3-dichlorophenyl)-1H-tetrazol-1-yl)methylpyridine inhibits the reaction [the compound results in decreased cellular metabolic process], in Embryo, Nonmammalian, Retina, Cells, Cultured (PMID 30838518)
- the compound results in decreased cellular metabolic process, in Embryo, Nonmammalian, Retina, Cells, Cultured (PMID 30838518)
- [AM 251 co-treated with iodopravadoline] inhibits the reaction [the compound results in decreased cellular metabolic process], in Embryo, Nonmammalian, Retina, Cells, Cultured (PMID 30838518)
- AM 251 inhibits the reaction [the compound results in decreased cellular metabolic process], in Embryo, Nonmammalian, Retina, Cells, Cultured (PMID 30838518)
- iodopravadoline inhibits the reaction [the compound results in decreased cellular metabolic process], in Embryo, Nonmammalian, Retina, Cells, Cultured (PMID 30838518)
- 3-(5-(2,3-dichlorophenyl)-1H-tetrazol-1-yl)methylpyridine inhibits the reaction [[the compound results in increased import into cell] which results in increased import of lissamine rhodamine B], in Embryo, Nonmammalian, Retina, Cells, Cultured (PMID 30838518)
- 3-(5-(2,3-dichlorophenyl)-1H-tetrazol-1-yl)methylpyridine inhibits the reaction [[[Adenosine Triphosphate co-treated with the compound] results in increased import into cell] which results in increased import of lissamine rhodamine B], in Embryo, Nonmammalian, Retina, Cells, Cultured (PMID 30838518)
- the compound results in increased import into cell, in Embryo, Nonmammalian, Retina, Cells, Cultured (PMID 30838518)
- [the compound results in increased import into cell] which results in increased import of lissamine rhodamine B, in Embryo, Nonmammalian, Retina, Cells, Cultured (PMID 30838518)
- [[Adenosine Triphosphate co-treated with the compound] results in increased import into cell] which results in increased import of lissamine rhodamine B, in Embryo, Nonmammalian, Retina, Cells, Cultured (PMID 30838518)
- the compound affects superoxide anion generation, in Embryo, Nonmammalian, Retina, Cells, Cultured, Mitochondria (PMID 30838518)
- [the compound affects superoxide anion generation] which results in increased abundance of Superoxides, in Embryo, Nonmammalian, Retina, Cells, Cultured, Mitochondria (PMID 30838518)

Compound: (3R)-((2,3-dihydro-5-methyl-3-((4-morpholinyl)methyl)pyrrolo-(1,2,3-de)-1,4-benzoxazin-6-yl)(1-naphthalenyl))methanone (MeSH C070417)
